Pathway: formaldehyde degradation
Organism: Sordaria macrospora (strain ATCC MYA-333 / DSM 997 / K(L3346) / K-hell)

Class: One-carbon metabolism

Sub-pathway: formate from formaldehyde (glutathione route)
Step 1 of 3: Putative glutathione-dependent formaldehyde-activating enzyme, gene SMAC_08712, UniProt D1ZK87, EC 4.4.1.22
  S-(hydroxymethyl)glutathione = glutathione + formaldehyde [RHEA:22488]
  Cofactors: Zn(2+)
